Reaction catalysed:
- trans-4-hydroxy-L-proline = (S)-1-pyrroline-5-carboxylate + H2O + H(+)
Rhea reactions: trans-4-hydroxy-L-proline = (S)-1-pyrroline-5-carboxylate + H2O + H(+) (RHEA:54644)

Swiss-Prot proteins (1 in 1 organisms):
- Clostridioides difficile (Peptoclostridium difficile): pflD (A0A031WDE4)

This is EC 4.2.1.172, trans-4-hydroxy-L-proline dehydratase.
Class: Lyases (EC 4.-.-.-) > Carbon-oxygen lyases (EC 4.2.-.-) > Hydro-lyases (EC 4.2.1.-)
Comments:
- The enzyme has been characterized from the bacterium Peptoclostridium difficile.
- The active form contains a glycyl radical that is generated by a dedicated activating enzyme via chemistry involving S-adenosyl-L-methionine (SAM) and a [4Fe-4S] cluster.
